Kinase: Brd4 (bromodomain containing 4)
Species: Mus musculus
Database: PhosphoSitePlus kinase-substrate dataset
Notation: residue and position, then seven residues on each side, with modifiable residues in lower case

Substrates (1):
- Polr2a (polymerase (RNA) II (DNA directed) polypeptide A): S1616 TPQSPSYsPtsPSYS in RNA_pol_Rpb1_R (in vivo, human kinase)
